MNXR196117: 3-hydroxy-5-methylhex-4-enoyl-CoA hydro-lyase

Reaction: (2E)-5-Methylhexa-2,4-dienoyl-CoA (MNXM1371910) + H2O (WATER) = 3-Hydroxy-5-methylhex-4-enoyl-CoA (MNXM738112)
Mass and charge balanced.
EC numbers: 4.2.1; 4.2.1.17 (enoyl-CoA hydratase)

The same reaction in each source database:
- KEGG R08093 (3-hydroxy-5-methylhex-4-enoyl-CoA hydro-lyase): (2E)-5-Methylhexa-2,4-dienoyl-CoA + H2O <=> 3-Hydroxy-5-methylhex-4-enoyl-CoA
- MetaCyc RXN-11919 ((2E)-5-methylhexa-2,4-dienoyl-CoA hydratase): (2E)-5-methylhexa-2,4-dienoyl-CoA + H2O => 3-hydroxy-5-methylhex-4-enoyl-CoA
